RHEA:28490: K(+)(in) + H(+)(in) = K(+)(out) + H(+)(out) (part 1 of 2)

Left side:
- K(+) [potassium(1+)] (inside): CHEBI:29103; formula K, charge 1; SMILES [K+]
- H(+) [hydron] (inside): CHEBI:15378; formula H, charge 1; SMILES [H+]
Right side:
- K(+) [potassium(1+)] (outside): CHEBI:29103; formula K, charge 1; SMILES [K+]
- H(+) [hydron] (outside): CHEBI:15378; formula H, charge 1; SMILES [H+]
Reaction SMILES (left to right): [K+].[H+]>>[K+].[H+]
Status: approved, transport across a membrane, chemically balanced.
Gene Ontology function: GO:0015387 potassium:proton symporter activity
Cross-references: EcoCyc TRANS-RXN-3; MetaCyc TRANS-RXN-3

Enzymes curated in Swiss-Prot (305 proteins, 253 organisms):
- Bacillus subtilis (strain 168): kimA, Potassium transporter KimA (P96589; physiological direction right-to-left; experimental; PMID:32005818)
- Escherichia coli (strain K12): kup, Low affinity potassium transport system protein Kup (P63183; physiological direction right-to-left; experimental; PMID:11682179, PMID:10214935)
- Acidiphilium cryptum (strain JF-5): kup, Probable potassium transport system protein Kup (A5FUT7; physiological direction right-to-left; by sequence model)
- Acidithiobacillus ferrooxidans (strain ATCC 23270 / DSM 14882 / CIP 104768 / NCIMB 8455) (Ferrobacillus ferrooxidans (strain ATCC 23270)): kup, Probable potassium transport system protein Kup (B7JBL0; physiological direction right-to-left; by sequence model)
- Acidovorax ebreus (strain TPSY) (Diaphorobacter sp. (strain TPSY)): kup, Probable potassium transport system protein Kup (B9MH59; physiological direction right-to-left; by sequence model)
- Acidovorax sp. (strain JS42): kup, Probable potassium transport system protein Kup (A1WCP0; physiological direction right-to-left; by sequence model)
- Acinetobacter baumannii (strain AB307-0294): kup, Probable potassium transport system protein Kup (B7GVI6; physiological direction right-to-left; by sequence model)
- Acinetobacter baumannii (strain ACICU): kup, Probable potassium transport system protein Kup (B2I0Q1; physiological direction right-to-left; by sequence model)
- Acinetobacter baumannii (strain ATCC 17978 / DSM 105126 / CIP 53.77 / LMG 1025 / NCDC KC755 / 5377): kup, Probable potassium transport system protein Kup (A3M9P9; physiological direction right-to-left; by sequence model)
- Acinetobacter baumannii (strain AYE): kup, Probable potassium transport system protein Kup (B0V982; physiological direction right-to-left; by sequence model)
- Acinetobacter baumannii (strain SDF): kup, Probable potassium transport system protein Kup (B0VN34; physiological direction right-to-left; by sequence model)
- Acinetobacter baylyi (strain ATCC 33305 / BD413 / ADP1): kup, Probable potassium transport system protein Kup (Q6F793; physiological direction right-to-left; by sequence model)
- Aeromonas hydrophila subsp. hydrophila (strain ATCC 7966 / DSM 30187 / BCRC 13018 / CCUG 14551 / JCM 1027 / KCTC 2358 / NCIMB 9240 / NCTC 8049): kup1, Probable potassium transport system protein Kup 1 (A0KJR8; physiological direction right-to-left; by sequence model); kup2, Probable potassium transport system protein Kup 2 (A0KL61; physiological direction right-to-left; by sequence model)
- Aeromonas salmonicida (strain A449): kup, Probable potassium transport system protein Kup (A4SLX1; physiological direction right-to-left; by sequence model)
- Agrobacterium fabrum (strain C58 / ATCC 33970) (Agrobacterium tumefaciens (strain C58)): kup1, Probable potassium transport system protein Kup 1 (Q8UHH1; physiological direction right-to-left; by sequence model); kup2, Probable potassium transport system protein Kup 2 (Q8UJL0; physiological direction right-to-left; by sequence model)
- Albidiferax ferrireducens (strain ATCC BAA-621 / DSM 15236 / T118) (Rhodoferax ferrireducens): kup2, Probable potassium transport system protein Kup 2 (Q21VE7; physiological direction right-to-left; by sequence model); kup1, Probable potassium transport system protein Kup 1 (Q220N9; physiological direction right-to-left; by sequence model)
- Anaeromyxobacter dehalogenans (strain 2CP-C): kup, Probable potassium transport system protein Kup (Q2IPI8; physiological direction right-to-left; by sequence model)
- Anaeromyxobacter dehalogenans (strain ATCC BAA-258 / DSM 21875 / 2CP-1): kup, Probable potassium transport system protein Kup (B8JF01; physiological direction right-to-left; by sequence model)
- Anaeromyxobacter sp. (strain Fw109-5): kup, Probable potassium transport system protein Kup (A7H902; physiological direction right-to-left; by sequence model)
- Anaeromyxobacter sp. (strain K): kup, Probable potassium transport system protein Kup (B4UFX7; physiological direction right-to-left; by sequence model)
- Aromatoleum aromaticum (strain DSM 19018 / LMG 30748 / EbN1) (Azoarcus sp. (strain EbN1)): kup, Probable potassium transport system protein Kup (Q5P3E3; physiological direction right-to-left; by sequence model)
- Azoarcus olearius: kup, Probable potassium transport system protein Kup (A1K7T4; physiological direction right-to-left; by sequence model)
- Azorhizobium caulinodans (strain ATCC 43989 / DSM 5975 / JCM 20966 / LMG 6465 / NBRC 14845 / NCIMB 13405 / ORS 571): kup, Probable potassium transport system protein Kup (A8ILJ2; physiological direction right-to-left; by sequence model)
- Bdellovibrio bacteriovorus (strain ATCC 15356 / DSM 50701 / NCIMB 9529 / HD100): kup, Probable potassium transport system protein Kup (Q6MLL0; physiological direction right-to-left; by sequence model)
- Bifidobacterium adolescentis (strain ATCC 15703 / DSM 20083 / NCTC 11814 / E194a): kup, Probable potassium transport system protein Kup (A1A3M0; physiological direction right-to-left; by sequence model)
- Bifidobacterium longum (strain NCC 2705): kup1, Probable potassium transport system protein Kup 1 (Q8G6U3; physiological direction right-to-left; by similarity); kup2, Probable potassium transport system protein Kup 2 (Q8G7Q3; physiological direction right-to-left; by sequence model)
- Bordetella avium (strain 197N): kup, Probable potassium transport system protein Kup (Q2KZC5; physiological direction right-to-left; by sequence model)
- Bordetella bronchiseptica (strain ATCC BAA-588 / NCTC 13252 / RB50) (Alcaligenes bronchisepticus): kup, Probable potassium transport system protein Kup (Q7WKW8; physiological direction right-to-left; by sequence model)
- Bordetella parapertussis (strain 12822 / ATCC BAA-587 / NCTC 13253): kup, Probable potassium transport system protein Kup (Q7W7H9; physiological direction right-to-left; by sequence model)
- Bordetella pertussis (strain Tohama I / ATCC BAA-589 / NCTC 13251): kup, Probable potassium transport system protein Kup (Q7VTK0; physiological direction right-to-left; by sequence model)
- Bradyrhizobium diazoefficiens (strain JCM 10833 / BCRC 13528 / IAM 13628 / NBRC 14792 / USDA 110): kup3, Probable potassium transport system protein Kup 3 (Q89L53; physiological direction right-to-left; by sequence model); kup2, Probable potassium transport system protein Kup 2 (Q89NN5; physiological direction right-to-left; by sequence model); kup1, Probable potassium transport system protein Kup 1 (Q89NN6; physiological direction right-to-left; by sequence model)
- Bradyrhizobium sp. (strain BTAi1 / ATCC BAA-1182): kup1, Probable potassium transport system protein Kup 1 (A5EHA3; physiological direction right-to-left; by sequence model); kup2, Probable potassium transport system protein Kup 2 (A5EHG1; physiological direction right-to-left; by sequence model); kup3, Probable potassium transport system protein Kup 3 (A5EHG2; physiological direction right-to-left; by sequence model); kup4, Probable potassium transport system protein Kup 4 (A5ESW9; physiological direction right-to-left; by sequence model)
- Bradyrhizobium sp. (strain ORS 278): kup1, Probable potassium transport system protein Kup 1 (A4YN81; physiological direction right-to-left; by sequence model); kup2, Probable potassium transport system protein Kup 2 (A4YWY8; physiological direction right-to-left; by sequence model); kup3, Probable potassium transport system protein Kup 3 (A4YWY9; physiological direction right-to-left; by sequence model)
- Brucella abortus (strain 2308): kup, Probable potassium transport system protein Kup (Q2YQM9; physiological direction right-to-left; by sequence model)
- Brucella abortus (strain S19): kup, Probable potassium transport system protein Kup (B2S6K8; physiological direction right-to-left; by sequence model)
- Brucella abortus biovar 1 (strain 9-941): kup, Probable potassium transport system protein Kup (Q57CC4; physiological direction right-to-left; by sequence model)
- Brucella anthropi (strain ATCC 49188 / DSM 6882 / CCUG 24695 / JCM 21032 / LMG 3331 / NBRC 15819 / NCTC 12168 / Alc 37) (Ochrobactrum anthropi): kup, Probable potassium transport system protein Kup (A6WZX3; physiological direction right-to-left; by sequence model)
- Brucella canis (strain ATCC 23365 / NCTC 10854 / RM-666): kup, Probable potassium transport system protein Kup (A9M640; physiological direction right-to-left; by sequence model)
- Brucella melitensis biotype 1 (strain ATCC 23456 / CCUG 17765 / NCTC 10094 / 16M): kup, Probable potassium transport system protein Kup (Q8YI23; physiological direction right-to-left; by sequence model)
- Brucella melitensis biotype 2 (strain ATCC 23457): kup, Probable potassium transport system protein Kup (C0RE23; physiological direction right-to-left; by sequence model)
- Brucella ovis (strain ATCC 25840 / 63/290 / NCTC 10512): kup, Probable potassium transport system protein Kup (A5VRD1; physiological direction right-to-left; by sequence model)
- Brucella suis (strain ATCC 23445 / NCTC 10510): kup, Probable potassium transport system protein Kup (B0CHH0; physiological direction right-to-left; by sequence model)
- Brucella suis biovar 1 (strain 1330): kup, Probable potassium transport system protein Kup (Q8FZT8; physiological direction right-to-left; by sequence model)
- Burkholderia ambifaria (strain ATCC BAA-244 / DSM 16087 / CCUG 44356 / LMG 19182 / AMMD) (Burkholderia cepacia (strain AMMD)): kup, Probable potassium transport system protein Kup (Q0BEY0; physiological direction right-to-left; by sequence model)
- Burkholderia ambifaria (strain MC40-6): kup, Probable potassium transport system protein Kup (B1YR31; physiological direction right-to-left; by sequence model)
- Burkholderia cenocepacia (strain HI2424): kup, Probable potassium transport system protein Kup (A0K7S3; physiological direction right-to-left; by sequence model)
- Burkholderia lata (strain ATCC 17760 / DSM 23089 / LMG 22485 / NCIMB 9086 / R18194 / 383): kup, Probable potassium transport system protein Kup (Q39FS2; physiological direction right-to-left; by sequence model)
- Burkholderia mallei (strain ATCC 23344): kup, Probable potassium transport system protein Kup (Q62JX8; physiological direction right-to-left; by sequence model)
- Burkholderia mallei (strain NCTC 10229): kup, Probable potassium transport system protein Kup (A2S2B6; physiological direction right-to-left; by sequence model)
- Burkholderia mallei (strain NCTC 10247): kup, Probable potassium transport system protein Kup (A3MK60; physiological direction right-to-left; by sequence model)
- Burkholderia mallei (strain SAVP1): kup, Probable potassium transport system protein Kup (A1V4I6; physiological direction right-to-left; by sequence model)
- Burkholderia orbicola (strain AU 1054): kup, Probable potassium transport system protein Kup (Q1BGW2; physiological direction right-to-left; by sequence model)
- Burkholderia pseudomallei (strain 1106a): kup, Probable potassium transport system protein Kup (A3NVV6; physiological direction right-to-left; by sequence model)
- Burkholderia pseudomallei (strain 1710b): kup, Probable potassium transport system protein Kup (Q3JRR7; physiological direction right-to-left; by sequence model)
- Burkholderia pseudomallei (strain 668): kup, Probable potassium transport system protein Kup (A3NA39; physiological direction right-to-left; by sequence model)
- Burkholderia pseudomallei (strain K96243): kup, Probable potassium transport system protein Kup (Q63US0; physiological direction right-to-left; by sequence model)
- Burkholderia thailandensis (strain ATCC 700388 / DSM 13276 / CCUG 48851 / CIP 106301 / E264): kup, Probable potassium transport system protein Kup (Q2SWD1; physiological direction right-to-left; by sequence model)
- Burkholderia vietnamiensis (strain G4 / LMG 22486) (Burkholderia cepacia (strain R1808)): kup, Probable potassium transport system protein Kup (A4JEM7; physiological direction right-to-left; by sequence model)
- Caulobacter vibrioides (strain ATCC 19089 / CIP 103742 / CB 15) (Caulobacter crescentus): kup, Probable potassium transport system protein Kup (Q9ABT9; physiological direction right-to-left; by sequence model)
- Caulobacter vibrioides (strain NA1000 / CB15N) (Caulobacter crescentus): kup, Probable potassium transport system protein Kup (B8GXM1; physiological direction right-to-left; by sequence model)
- Chlorobaculum tepidum (strain ATCC 49652 / DSM 12025 / NBRC 103806 / TLS) (Chlorobium tepidum): kup, Probable potassium transport system protein Kup (Q8KAT2; physiological direction right-to-left; by sequence model)
- Chlorobium chlorochromatii (strain CaD3): kup, Probable potassium transport system protein Kup (Q3APU9; physiological direction right-to-left; by sequence model)
- Chlorobium luteolum (strain DSM 273 / BCRC 81028 / 2530) (Pelodictyon luteolum): kup, Probable potassium transport system protein Kup (Q3B1C1; physiological direction right-to-left; by sequence model)
- Chlorobium phaeobacteroides (strain DSM 266 / SMG 266 / 2430): kup, Probable potassium transport system protein Kup (A1BHB7; physiological direction right-to-left; by sequence model)
- Chlorobium phaeovibrioides (strain DSM 265 / 1930) (Prosthecochloris vibrioformis (strain DSM 265)): kup, Probable potassium transport system protein Kup (A4SGR1; physiological direction right-to-left; by sequence model)
- Chromobacterium violaceum (strain ATCC 12472 / DSM 30191 / JCM 1249 / CCUG 213 / NBRC 12614 / NCIMB 9131 / NCTC 9757 / MK): kup1, Probable potassium transport system protein Kup 1 (Q7NUG7; physiological direction right-to-left; by sequence model); kup2, Probable potassium transport system protein Kup 2 (Q7P0J4; physiological direction right-to-left; by sequence model)
- Citrobacter koseri (strain ATCC BAA-895 / CDC 4225-83 / SGSC4696): kup, Low affinity potassium transport system protein Kup (A8ACQ3; physiological direction right-to-left; by sequence model)
- Clostridium perfringens (strain ATCC 13124 / DSM 756 / JCM 1290 / NCIMB 6125 / NCTC 8237 / Type A): kup, Probable potassium transport system protein Kup (Q0TRQ9; physiological direction right-to-left; by sequence model)
- Clostridium perfringens (strain SM101 / Type A): kup, Probable potassium transport system protein Kup (Q0SU39; physiological direction right-to-left; by sequence model)
- Corynebacterium glutamicum (strain ATCC 13032 / DSM 20300 / JCM 1318 / BCRC 11384 / CCUG 27702 / LMG 3730 / NBRC 12168 / NCIMB 10025 / NRRL B-2784 / 534): kup, Probable potassium transport system protein Kup (Q8NSG3; physiological direction right-to-left; by sequence model)
- Corynebacterium glutamicum (strain R): kup, Probable potassium transport system protein Kup (A4QC57; physiological direction right-to-left; by sequence model)
- Cronobacter sakazakii (strain ATCC BAA-894) (Enterobacter sakazakii): kup, Low affinity potassium transport system protein Kup (A7MMV3; physiological direction right-to-left; by sequence model)
- Cupriavidus metallidurans (strain ATCC 43123 / DSM 2839 / NBRC 102507 / CH34) (Ralstonia metallidurans): kup, Probable potassium transport system protein Kup (Q1LP09; physiological direction right-to-left; by sequence model)
- Cupriavidus necator (strain ATCC 17699 / DSM 428 / KCTC 22496 / NCIMB 10442 / H16 / Stanier 337) (Ralstonia eutropha): kup2, Probable potassium transport system protein Kup 2 (Q0K2K6; physiological direction right-to-left; by sequence model); kup1, Probable potassium transport system protein Kup 1 (Q0KBR7; physiological direction right-to-left; by sequence model); kup3, Probable potassium transport system protein Kup 3 (Q7WXK8; physiological direction right-to-left; by sequence model)
- Cupriavidus pinatubonensis (strain JMP 134 / LMG 1197) (Cupriavidus necator (strain JMP 134)): kup, Probable potassium transport system protein Kup (Q472H9; physiological direction right-to-left; by sequence model)
- Cutibacterium acnes (strain DSM 16379 / KPA171202) (Propionibacterium acnes): kup, Probable potassium transport system protein Kup (Q6A5S0; physiological direction right-to-left; by sequence model)
- Cytophaga hutchinsonii (strain ATCC 33406 / DSM 1761 / CIP 103989 / NBRC 15051 / NCIMB 9469 / D465): kup, Probable potassium transport system protein Kup (Q11PK1; physiological direction right-to-left; by sequence model)
- Dechloromonas aromatica (strain RCB): kup3, Probable potassium transport system protein Kup 3 (Q47A46; physiological direction right-to-left; by sequence model); kup2, Probable potassium transport system protein Kup 2 (Q47GU1; physiological direction right-to-left; by sequence model); kup1, Probable potassium transport system protein Kup 1 (Q47IT9; physiological direction right-to-left; by sequence model)
- Enterobacter sp. (strain 638): kup, Low affinity potassium transport system protein Kup (A4WGE0; physiological direction right-to-left; by sequence model)
- Enterococcus faecalis (strain ATCC 700802 / V583): kup, Probable potassium transport system protein Kup (Q837G9; physiological direction right-to-left; by sequence model)
- Erythrobacter litoralis (strain HTCC2594): kup, Probable potassium transport system protein Kup (Q2NBS1; physiological direction right-to-left; by sequence model)
- Escherichia coli (strain 55989 / EAEC): kup, Low affinity potassium transport system protein Kup (B7L897; physiological direction right-to-left; by sequence model)
- Escherichia coli (strain ATCC 8739 / DSM 1576 / NBRC 3972 / NCIMB 8545 / WDCM 00012 / Crooks): kup, Low affinity potassium transport system protein Kup (B1IWZ1; physiological direction right-to-left; by sequence model)
- Escherichia coli (strain K12 / DH10B): kup, Low affinity potassium transport system protein Kup (B1X9X4; physiological direction right-to-left; by sequence model)
- Escherichia coli (strain K12 / MC4100 / BW2952): kup, Low affinity potassium transport system protein Kup (C4ZZ25; physiological direction right-to-left; by sequence model)
- Escherichia coli (strain SE11): kup, Low affinity potassium transport system protein Kup (B6I3Y4; physiological direction right-to-left; by sequence model)
- Escherichia coli (strain SMS-3-5 / SECEC): kup, Low affinity potassium transport system protein Kup (B1LL74; physiological direction right-to-left; by sequence model)
- Escherichia coli (strain UTI89 / UPEC): kup, Low affinity potassium transport system protein Kup (Q1R4I5; physiological direction right-to-left; by sequence model)
- Escherichia coli O127:H6 (strain E2348/69 / EPEC): kup, Low affinity potassium transport system protein Kup (B7UML2; physiological direction right-to-left; by sequence model)
- Escherichia coli O139:H28 (strain E24377A / ETEC): kup, Low affinity potassium transport system protein Kup (A7ZTV8; physiological direction right-to-left; by sequence model)
- Escherichia coli O157:H7: kup, Low affinity potassium transport system protein Kup (Q8XAW9; physiological direction right-to-left; by sequence model)
- Escherichia coli O157:H7 (strain EC4115 / EHEC): kup, Low affinity potassium transport system protein Kup (B5YY05; physiological direction right-to-left; by sequence model)
- Escherichia coli O17:K52:H18 (strain UMN026 / ExPEC): kup, Low affinity potassium transport system protein Kup (B7NF63; physiological direction right-to-left; by sequence model)
- Escherichia coli O1:K1 / APEC: kup, Low affinity potassium transport system protein Kup (A1AHS7; physiological direction right-to-left; by sequence model)
- Escherichia coli O45:K1 (strain S88 / ExPEC): kup, Low affinity potassium transport system protein Kup (B7MGG7; physiological direction right-to-left; by sequence model)
- Escherichia coli O6:H1 (strain CFT073 / ATCC 700928 / UPEC): kup, Low affinity potassium transport system protein Kup (P63184; physiological direction right-to-left; by sequence model)
- Escherichia coli O6:K15:H31 (strain 536 / UPEC): kup, Low affinity potassium transport system protein Kup (Q0TAW2; physiological direction right-to-left; by sequence model)
- Escherichia coli O7:K1 (strain IAI39 / ExPEC): kup, Low affinity potassium transport system protein Kup (B7NR50; physiological direction right-to-left; by sequence model)
- Escherichia coli O8 (strain IAI1): kup, Low affinity potassium transport system protein Kup (B7M5A3; physiological direction right-to-left; by sequence model)
- Escherichia coli O81 (strain ED1a): kup, Low affinity potassium transport system protein Kup (B7N2I6; physiological direction right-to-left; by sequence model)
- Escherichia coli O9:H4 (strain HS): kup, Low affinity potassium transport system protein Kup (A8A6L0; physiological direction right-to-left; by sequence model)
- Escherichia fergusonii (strain ATCC 35469 / DSM 13698 / CCUG 18766 / IAM 14443 / JCM 21226 / LMG 7866 / NBRC 102419 / NCTC 12128 / CDC 0568-73): kup, Low affinity potassium transport system protein Kup (B7LK92; physiological direction right-to-left; by sequence model)
- Flavobacterium johnsoniae (strain ATCC 17061 / DSM 2064 / JCM 8514 / BCRC 14874 / CCUG 350202 / NBRC 14942 / NCIMB 11054 / UW101) (Cytophaga johnsonae): kup, Probable potassium transport system protein Kup (A5FAI5; physiological direction right-to-left; by sequence model)
- Flavobacterium psychrophilum (strain ATCC 49511 / DSM 21280 / CIP 103535 / JIP02/86): kup, Probable potassium transport system protein Kup (A6GXA1; physiological direction right-to-left; by sequence model)
- Geobacter metallireducens (strain ATCC 53774 / DSM 7210 / GS-15): kup2, Probable potassium transport system protein Kup 2 (Q39ZN5; physiological direction right-to-left; by sequence model); kup1, Probable potassium transport system protein Kup 1 (Q39ZN6; physiological direction right-to-left; by sequence model)
- Geobacter sulfurreducens (strain ATCC 51573 / DSM 12127 / PCA): kup3, Probable potassium transport system protein Kup 3 (Q747C1; physiological direction right-to-left; by sequence model); kup2, Probable potassium transport system protein Kup 2 (Q74AA5; physiological direction right-to-left; by sequence model); kup1, Probable potassium transport system protein Kup 1 (Q74AK4; physiological direction right-to-left; by sequence model)
- Geotalea uraniireducens (strain Rf4) (Geobacter uraniireducens): kup, Probable potassium transport system protein Kup (A5G9I7; physiological direction right-to-left; by sequence model)
- Gluconobacter oxydans (strain 621H) (Gluconobacter suboxydans): kup, Probable potassium transport system protein Kup (Q5FQL0; physiological direction right-to-left; by sequence model)
- Granulibacter bethesdensis (strain ATCC BAA-1260 / CGDNIH1): kup, Probable potassium transport system protein Kup (Q0BPL2; physiological direction right-to-left; by sequence model)
- Herminiimonas arsenicoxydans: kup, Probable potassium transport system protein Kup (A4GA77; physiological direction right-to-left; by sequence model)
- Janthinobacterium sp. (strain Marseille) (Minibacterium massiliensis): kup, Probable potassium transport system protein Kup (A6T3X6; physiological direction right-to-left; by sequence model)
- Klebsiella pneumoniae subsp. pneumoniae (strain ATCC 700721 / MGH 78578): kup, Low affinity potassium transport system protein Kup (A6TG51; physiological direction right-to-left; by sequence model)
- Klebsiella variicola (strain 342) (Klebsiella pneumoniae): kup, Low affinity potassium transport system protein Kup (B5XZK9; physiological direction right-to-left; by sequence model)
- Lacticaseibacillus casei (strain BL23) (Lactobacillus casei): kup, Probable potassium transport system protein Kup (B3WA65; physiological direction right-to-left; by sequence model)
- Lacticaseibacillus paracasei (strain ATCC 334 / BCRC 17002 / CCUG 31169 / CIP 107868 / KCTC 3260 / NRRL B-441) (Lactobacillus paracasei): kup, Probable potassium transport system protein Kup (Q035P5; physiological direction right-to-left; by sequence model)
- Lactiplantibacillus plantarum (strain ATCC BAA-793 / NCIMB 8826 / WCFS1) (Lactobacillus plantarum): kup2, Probable potassium transport system protein Kup 2 (Q88SV0; physiological direction right-to-left; by sequence model); kup1, Probable potassium transport system protein Kup 1 (Q88Z42; physiological direction right-to-left; by sequence model)
- Lactobacillus acidophilus (strain ATCC 700396 / NCK56 / N2 / NCFM): kup2, Probable potassium transport system protein Kup 2 (Q5FLF5; physiological direction right-to-left; by sequence model); kup1, Probable potassium transport system protein Kup 1 (Q5FMK7; physiological direction right-to-left; by sequence model)
- Lactobacillus delbrueckii subsp. bulgaricus (strain ATCC 11842 / DSM 20081 / BCRC 10696 / JCM 1002 / NBRC 13953 / NCIMB 11778 / NCTC 12712 / WDCM 00102 / Lb 14): kup, Probable potassium transport system protein Kup (Q1GBZ5; physiological direction right-to-left; by sequence model)
- Lactobacillus delbrueckii subsp. bulgaricus (strain ATCC BAA-365 / Lb-18): kup, Probable potassium transport system protein Kup (Q04CF3; physiological direction right-to-left; by sequence model)
- Lactobacillus gasseri (strain ATCC 33323 / DSM 20243 / BCRC 14619 / CIP 102991 / JCM 1131 / KCTC 3163 / NCIMB 11718 / NCTC 13722 / AM63): kup, Probable potassium transport system protein Kup (Q046Q7; physiological direction right-to-left; by sequence model)
- Lactobacillus johnsonii (strain CNCM I-12250 / La1 / NCC 533): kup2, Probable potassium transport system protein Kup 2 (Q74LN2; physiological direction right-to-left; by sequence model); kup1, Probable potassium transport system protein Kup 1 (Q74LN3; physiological direction right-to-left; by sequence model)
- Lactococcus lactis subsp. cremoris (strain MG1363): kup2, Probable potassium transport system protein Kup 2 (A2RIU1; physiological direction right-to-left; by sequence model); kup1, Putative potassium transport system protein Kup 1 (P96790; physiological direction right-to-left; by sequence model)
- Lactococcus lactis subsp. cremoris (strain SK11): kup2, Probable potassium transport system protein Kup 2 (Q031B1; physiological direction right-to-left; by sequence model); kup1, Probable potassium transport system protein Kup 1 (Q031B2; physiological direction right-to-left; by sequence model)
- Lactococcus lactis subsp. lactis (strain IL1403) (Streptococcus lactis): kup2, Probable potassium transport system protein Kup 2 (Q9CHU4; physiological direction right-to-left; by sequence model); kup1, Probable potassium transport system protein Kup 1 (Q9CHU5; physiological direction right-to-left; by sequence model)
- Latilactobacillus sakei subsp. sakei (strain 23K) (Lactobacillus sakei subsp. sakei): kup, Probable potassium transport system protein Kup (Q38WG4; physiological direction right-to-left; by sequence model)
- Legionella pneumophila (strain Corby): kup1, Probable potassium transport system protein Kup 1 (A5IB85; physiological direction right-to-left; by sequence model); kup2, Probable potassium transport system protein Kup 2 (A5IDR5; physiological direction right-to-left; by sequence model); kup3, Probable potassium transport system protein Kup 3 (A5IF82; physiological direction right-to-left; by sequence model)
